Increase, Uncoupling of photophosphorylation
Key event 1471, AOP-Wiki

Level of organisation: Cellular
Downstream events: Decrease, ATP production

Part of:
- Reduction in photophosphorylation leading to growth inhibition in aquatic plants (AOP 245, as molecular initiating event)